L-tryptophan biosynthesis in Campylobacter jejuni subsp. jejuni serotype O:6 (strain 81116 / NCTC 11828)

Class: Amino-acid biosynthesis

Sub-pathway: L-tryptophan from chorismate
Step 3 of 5: N-(5'-phosphoribosyl)anthranilate isomerase, gene trpF (C8J_0324), UniProt A8FKD6, EC 5.3.1.24
  N-(5-phospho-beta-D-ribosyl)anthranilate = 1-(2-carboxyphenylamino)-1-deoxy-D-ribulose 5-phosphate [RHEA:21540]
  Evidence for the pathway: by sequence model
Step 4 of 5: Indole-3-glycerol phosphate synthase, gene trpC (C8J_0460), UniProt A8FKS2, EC 4.1.1.48
  1-(2-carboxyphenylamino)-1-deoxy-D-ribulose 5-phosphate + H(+) = (1S,2R)-1-C-(indol-3-yl)glycerol 3-phosphate + CO2 + H2O [RHEA:23476]
  Evidence for the pathway: by sequence model
Step 5 of 5: Tryptophan synthase alpha chain, gene trpA (C8J_0326), UniProt A8FKD8, EC 4.2.1.20
  (1S,2R)-1-C-(indol-3-yl)glycerol 3-phosphate + L-serine = D-glyceraldehyde 3-phosphate + L-tryptophan + H2O [RHEA:10532]
  Function: The alpha subunit is responsible for the aldol cleavage of indoleglycerol phosphate to indole and glyceraldehyde 3-phosphate.
  Evidence for the pathway: by sequence model
Step 5 of 5: Tryptophan synthase beta chain, gene trpB (C8J_0325), UniProt A8FKD7, EC 4.2.1.20
  (1S,2R)-1-C-(indol-3-yl)glycerol 3-phosphate + L-serine = D-glyceraldehyde 3-phosphate + L-tryptophan + H2O [RHEA:10532]
  Cofactors: pyridoxal 5'-phosphate
  Evidence for the pathway: by sequence model
